Pathway figure: Phase I study of the mTOR inhibitor ridaforolimus and the HDAC inhibitor vorinostat in advanced renal cell carcinoma and other solid tumors
Paper: Phase I study of the mTOR inhibitor ridaforolimus and the HDAC inhibitor vorinostat in advanced renal cell carcinoma and other solid tumors. Matthew Zibelman, et al. Invest New Drugs. ;33(5):1040-1047. PMC4573837, Figure 1
Candidate Homo sapiens genes, from OCR of the figure and alias matching: RICTOR, MTOR, PDK1, EIF4E, EIF4B

Caption: Pictorial depiction of the key proteins affected via altered transcription and translation by the mTOR inhibitor ridaforolimus and the HDAC inhibitor vorinostat. Ridaforolimus binds mTOR at the rapamycin binding domain resulting in allosteric kinase inhibiton and leading to downregulation of various cell cycle regulators as well as HIF-1. Vorinostat exerts its effects on histone deacetylation to decrease transcription, culminating in decreased pAkt and HIF-1.Note: PDK, phosphoinositide-dependent protein kinase 1; mTOR, mammalian target of rapamycin; S6K1, S6 kinase 1; IRS, insulin receptor substrate; eIF, eukaryotic initiation factor; HIF, hypoxia inducible factor
